[NiFe] hydrogenase maturation in Cupriavidus necator (strain ATCC 17699 / DSM 428 / KCTC 22496 / NCIMB 10442 / H16 / Stanier 337) (Ralstonia eutropha)

Class: Protein modification

Member: Hydrogenase maturation factor HypC, gene hypC (PHG015), UniProt P31900
  Function: Involved in the maturation of [NiFe] hydrogenases. Involved in the biosynthesis of the Fe(CN)(2)CO cofactor.
  Evidence for the pathway: by similarity
Member: Hydrogenase maturation factor HypD, gene hypD (PHG016), UniProt P31903
  Cofactors: [4Fe-4S] cluster
  Function: Involved in the maturation of [NiFe] hydrogenases. Involved in the biosynthesis of the Fe(CN)(2)CO cofactor.
  Evidence for the pathway: by similarity
Member: Carbamoyl dehydratase HypE, gene hypE (PHG017), UniProt P31905, EC 4.2.1.-
  C-terminal S-carboxamide-L-cysteinyl-[HypE protein] + ATP = C-terminal S-cyanate-L-cysteinyl-[HypE protein] + ADP + phosphate + H(+) [RHEA:55644]
  Function: Involved in the maturation of [NiFe] hydrogenases. Along with HypF, it catalyzes the synthesis of the CN ligands of the active site iron of [NiFe]-hydrogenases. HypE catalyzes the ATP-dependent dehydration of the carboxamido group attached to its C-terminal cysteine to a cyano group.
  Evidence for the pathway: by similarity
Member: Carbamoyltransferase HypF2, gene hypF2 (PHG096), UniProt O07451, EC 6.2.-.-
  C-terminal L-cysteinyl-[HypE protein] + carbamoyl phosphate + ATP + H2O = C-terminal S-carboxamide-L-cysteinyl-[HypE protein] + AMP + phosphate + diphosphate + H(+) [RHEA:55636]
  Function: Involved in the maturation of [NiFe] hydrogenases. Along with HypE, it catalyzes the synthesis of the CN ligands of the active site iron of [NiFe]-hydrogenases. HypF functions as a carbamoyl transferase using carbamoylphosphate as a substrate and transferring the carboxamido moiety in an ATP-dependent reaction to the thiolate of the C-terminal cysteine of HypE yielding a protein-S-carboxamide.
  Evidence for the pathway: by similarity
